4-hydroxyretinoic acid
Rattus norvegicus, Comparative Toxicogenomics Database, MeSH C019429

Effects on cell and tissue processes:
- [laquinimod analog affects retinoid metabolic process] which results in decreased abundance of 4-hydroxyretinoic acid, in Liver (PMID 28433708)
- [tasquinimod analog affects retinoid metabolic process] which results in decreased abundance of 4-hydroxyretinoic acid, in Liver (PMID 28433708)
